Iron-binding protein iscA (iscA, b2528, UniProt P0AAC8); also called Iron-sulfur cluster assembly protein

Organism: Escherichia coli K-12 MG1655
General function: Involved in structural molecule activity
Specific function: Is able to transfer iron-sulfur clusters to apo- ferredoxin. Multiple cycles of [2Fe2S] cluster formation and transfer are observed, suggesting that iscA acts catalytically. Recruits intracellular free iron so as to provide iron for the assembly of transient iron-sulfur cluster in iscU in the presence of iscS, L-cysteine and the thioredoxin reductase system trxA/trxB

Reactions:
4 Hydrogen ion + IscU with bound [2Fe-2S] cluster => [2Fe-2S] iron-sulfur cluster + IscU scaffold protein
4 Hydrogen ion + IscU with bound [4Fe-4S] cluster => [4Fe-4S] iron-sulfur cluster + IscU scaffold protein

Metabolites:
Hydrogen ion

Gene Ontology:
Function: binding; cation binding; ion binding; iron ion binding; iron-sulfur cluster binding; metal cluster binding; metal ion binding; protein binding; structural molecule activity; transition metal ion binding
Process: biosynthetic process; cellular biosynthetic process; cofactor biosynthetic process; iron-sulfur cluster assembly; metabolic process; metallo-sulfur cluster assembly

References:
PMID 14705938, PMID 9278503, PMID 15964837, PMID 15050828, PMID 14720122, PMID 15247288, PMID 15985427, PMID 10493123, PMID 16738553, PMID 8300516, PMID 11319236, PMID 9205837